Complex: AXL homodimer
Species: Homo sapiens
Database: CORUM
Functions: plasma membrane; cell surface receptor protein tyrosine kinase signaling pathway
Purification: two hybrid
Reference: PMID 12470648

Subunits (1):
- AXL (AXL receptor tyrosine kinase): Tyrosine-protein kinase receptor UFO; 2 copies
